Source: MetaCyc pathway diagram

Processes:
1. glu + ATP => ADP + γ-L-glutamyl 5-phosphate
   catalysed by: ProB (needs or is activated by Mg2+) (inhibited by pro, ADP); glutamate-5-semialdehyde dehydrogenase / glutamate 5-kinase (inhibited by pro, ADP); GK [mitochondrion]; δ1-pyrroline-5-carboxylate synthetase
2. γ-L-glutamyl 5-phosphate + H+ + NADPH => NADP+ + L-glutamate-5-semialdehyde + phosphate
   catalysed by: glutamate-5-semialdehyde dehydrogenase / glutamate 5-kinase (inhibited by pro, ADP); ProA (inhibited by 3-(phosphonoacetylamido)-L-alanine, Ni2+, Cu2+, p-chloromercuribenzoate); GK [mitochondrion]; δ1-pyrroline-5-carboxylate synthetase
3. glu + L-glutamate-5-semialdehyde <=> L-ornithine + 2-oxoglutarate
   catalysed by: RocD; ornithine-δ-aminotransferase [mitochondrion]; ornithine δ-aminotransferase; ornithine aminotransferase; AruC (inhibited by N-acetyl-L-ornithine, N2-acetyl-L-Lysine, putrescine, cadaverine, L-2,4-diaminobutanoate); ornithine δ-transaminase (inhibited by val); ornithine δ-aminotransferase (needs or is activated by PLP) (inhibited by val)
4. NAD(P)H + H+ + ammonium + 2-oxoglutarate <=> H2O + NAD(P)+ + glu
   catalysed by: GDH (inhibited by GTP); GDH; glutamate dehydrogenase (inhibited by ammonia, oxaloacetate, citrate); glutamate dehydrogenase; Gdh

The pathway described above is: L-ornithine biosynthesis II

Identifier: ARGININE-SYN4-PWY
